CAZyme families that share one substrate:

GH100 (EC 3.2.1.26)
GH13 (EC 2.4.1.329)
GH13 (EC 2.4.1.4)
GH13 (EC 2.4.1.7)
GH13 (EC 3.2.1.48)
GH13 (EC 5.4.99.11)
GH31 (EC 3.2.1.48)
GH4 (EC 3.2.1.122)

This is CAZyme families acting on sucrose.